Organism: Homo sapiens

Regulation collected from pathway and interaction resources:
FGFR1 (Fibroblast growth factor receptor 1) acts on [this gene product] [HPRD, PhosphoPoint; PMID 10629055, 9660748]
BMPR2 (Bone morphogenetic protein receptor type-2) acts on [this gene product] [HPRD, PhosphoPoint; PMID 15188402]
MAPK1 (Mitogen-activated protein kinase 1) acts on [this gene product] [HPRD, NetPath, PhosphoPoint; PMID 15485655]
NTRK1 (High affinity nerve growth factor receptor) activates [this gene product] [HPRD, PhosphoPoint, Wang; PMID 10629055]
NTRK2 (BDNF/NT-3 growth factors receptor) activates [this gene product] [HPRD, PhosphoPoint, PhosphoSite, SIGNOR, Wang, iPTMnet, phosphoELM; PMID 11432792]
PRKCI (Protein kinase C iota type) acts on [this gene product] [HPRD, PhosphoPoint; PMID 10383403]
Signalling regulators without a cited paper, each activates [this gene product]: BDNF, NGF, NTF3, NTF4, NTRK3 [Wang]
Phosphorylation at Tyr417 by NTRK2 [HPRD, KEA, SIGNOR; PMID 11432792]
Phosphorylation at Tyr455 by NTRK2 [HPRD, KEA, SIGNOR; PMID 11432792]
Binding partners, no direction known: [this gene product] [HuRI, IntAct, Lit-BM-17, NetPath; PMID 25814554, 32296183, 15485655]; GRB2 [HPRD, Wang; PMID 11432792]; KARS1 [HPRD, SPIKE; PMID 16169070]; PTPN11 [HPRD, Wang; PMID 11432792]; RFX6 [HuRI, IntAct; PMID 25416956, 32296183]; TLE5 [HuRI, InnateDB; PMID 25416956]; TRIP6 [HuRI, IntAct; PMID 25416956, 32296183]

Intercellular roles and location: intracellular, ligand, secreted
NetPath pathways: Brain-derived neurotrophic factor (BDNF); Epidermal growth factor receptor (EGFR)

Target: FRS3
Identifier: O43559
Protein name: Fibroblast growth factor receptor substrate 3